Drug: Ethanol for disinfection (JP18)
KEGG drug D04855

## Efficacy
* Disinfectant (topical)

## Interactions
* Drug interaction

## Classification
* Anatomical Therapeutic Chemical (ATC) classification > D DERMATOLOGICALS > D08 ANTISEPTICS AND DISINFECTANTS > D08A ANTISEPTICS AND DISINFECTANTS > D08AX Other antiseptics and disinfectants > D08AX08 Ethanol
* Anatomical Therapeutic Chemical (ATC) classification > V VARIOUS > V03 ALL OTHER THERAPEUTIC PRODUCTS > V03A ALL OTHER THERAPEUTIC PRODUCTS > V03AB Antidotes > V03AB16 Ethanol
* Anatomical Therapeutic Chemical (ATC) classification > V VARIOUS > V03 ALL OTHER THERAPEUTIC PRODUCTS > V03A ALL OTHER THERAPEUTIC PRODUCTS > V03AZ Nerve depressants > V03AZ01 Ethanol
* Therapeutic category of drugs in Japan > 2  Agents affecting individual organs > 26  Epidermides > 261  Antimicrobial agents > 2615  Alcohols
* Classification of Japanese OTC drugs > Agents for integumentary system > 54 Disinfectants (incl. special bandages)
* Risk category of Japanese OTC drugs > Third-class OTC drugs > Inorganic and organic chemicals > Ethanol
* Drugs listed in the Japanese Pharmacopoeia > Chemicals

## Comment
* Ethanol for disinfection is included 76.9 - 81.4 volume percent Alcohol.
* Same as: C00469
* Therapeutic category: 2615
* ATC code: D08AX08 V03AB16 V03AZ01
* Chemical structure group: DG00430
* Product (DG00430): D00068<JP/US> D04855<JP> D06542<JP>
* Product (mixture): D10301<JP>

## Cross-references
* PubChem: 47206632
